Pathway figure: Metabolic Interplay between the Immune System and Melanoma Cells: Therapeutic Implications
Paper: Metabolic Interplay between the Immune System and Melanoma Cells: Therapeutic Implications. Alice Indini, et al. Biomedicines. 2021 Jun;9(6):607. PMC8227307, F1

Caption: Role of the mitogen activated protein kinase (MAPK) pathway in melanoma cells and targets of BRAF and MEK inhibitors. In normal cells, external growth stimuli trigger receptor tyrosine kinase (RTK), activating the MAPK pathway kinase cascade. In BRAF-driven melanoma, mutant BRAF (BRAF V600E) can start signaling independently of growth factor signal to hyperactivate cellular growth. BRAF mutated melanoma responds to BRAF/MEK inhibitors-targeted therapy. However, various intrinsic or adaptive resistance mechanisms attenuate response to targeted BRAF inactivation, deregulating signaling and rewiring cell metabolism.
